MNXR148374: (gibberellin-1),2-oxoglutarate:oxygen oxidoreductase (2beta-hydroxylating)

Reaction: gibberellin A29 (MNXM1363861) + CO2 (MNXM13) + H(+) (MNXM1) + succinate (MNXM25) = Gibberellin A20 (MNXM1364182) + 2-oxoglutarate (MNXM1368744) + O2 (MNXM735438)
Mass and charge balanced.
EC numbers: 1.14.11.-; 1.14.11.13 (gibberellin 2beta-dioxygenase)

The same reaction in each source database:
- MetaCyc RXN-113: gibberellin A20 + 2-oxoglutarate + dioxygen => gibberellin A29 + succinate + CO2
- ModelSEED rxn02699 ((gibberellin-1),2-oxoglutarate:oxygen oxidoreductase (2beta-hydroxylating); (2beta-hydroxylating); (gibberellin-1),2-oxoglutarate:oxygen oxidoreductase; R03809): O2 + 2-Oxoglutarate + Gibberellin 20 = CO2 + Succinate + Gibberellin A29
